Automatic matches of the figure's words to Homo sapiens gene names (unchecked): CD34, ACVR1B, NAB1, SMAD3, IL6, RHOA

Caption: A model of Human cytomegalovirus (HCMV) factors that contribute to latency maintenance. Host cell signaling is modulated by HCMV proteins and microRNAs (miRNAs) to evade immune detection, limit proliferation, and suppress myeloid differentiation. Furthermore, miR-UL148D inhibits activin signaling to limit pro-inflammatory cytokine release from the latently infected cell []. Additionally, miR-US5-2 targets the transcriptional repressor NGFI-A-binding protein 1 (NAB1) to increase Transforming Growth Factor beta (TGFβ) production and secretion, resulting in myelosuppression. However, miR-UL22A blocks the TGFβ pathway to protect the infected cell from the effects of TGFβ and to maintain viral genomes during latency []. Moreover, miR-US25-1 also prevents the loss of viral genomes during latency by targeting the GTPase Ras homology family member A (RhoA) and inhibiting proliferation of latently infected CD34+ hematopoietic progenitor cells (HPCs) []. HCMV miRNAs are shown in red.
Paper: Regulation of Latency and Reactivation by Human Cytomegalovirus miRNAs. Nicole L. Diggins, et al. Pathogens. 2021 Feb;10(2):200. PMC7918750, Figure 3
Pathway figure: Human cytomegalovirus (HCMV) factors that contribute to latency maintenance
